Complex: Sulfate/thiosulfate ABC transporter complex, sbp variant
Organism: Escherichia coli K-12
Complex Portal accession: CPX-4386
Also called: CysTWAMsbp complex
Assembly: Heteropentamer

High affinity sulfate and thiosulfate transporter. Member of the ATP-binding cassette (ABC) superfamily of transporters, prokaryote-type (PK-type) subfamily.

Properties: ATP-binding cassette (ABC) transporters are integral membrane proteins that actively transport molecules across the lipid membrane against a concentration gradient, using the energy derived from the hydrolysis of ATP. ABC transporters are composed of two transmembrane domains (TMDs) which are the integral membrane proteins and two nucleotide binding domain (NBDs) proteins associated with the TMDs on one side of the membrane. The TMDs form the transport channel and consist of several membrane-spanning alpha-helices. The NBDs bind and hydrolyse ATP. ATP binding induces conformational changes in the NBDs, forcing them into closer contact and forming the characteristic nucleotide sandwich dimer. This then causes a conformational change in the TMDs which results in the opening of the transport channel. The PK-type ABC transporters are importers that require additional periplasmic binding proteins to recruit substrates from the extracellular space and deliver them to the core transporter. Typically each component in PK-type ABC transporters is a separate protein, arising from an individual gene in an operon coding for the complete transporter.

Gene Ontology: membrane (GO:0016020); sulfate transmembrane transport (GO:1902358); ATPase-coupled sulfate transmembrane transporter activity (GO:0015419); thiosulfate binding (GO:0036173); ATPase-coupled thiosulfate transmembrane transporter activity (GO:0102025); sulfate binding (GO:0043199); thiosulfate transport (GO:0015709); ATP binding (GO:0005524); ATPase activity (GO:0016887); ATP-binding cassette (ABC) transporter complex, transmembrane substrate-binding subunit-containing (GO:0035796)

Components:
- cysW (Sulfate transport system permease protein CysW, UniProt P0AEB0), 1 copy
- sbp (Sulfate-binding protein, UniProt P0AG78), 1 copy
- cysA (Sulfate/thiosulfate import ATP-binding protein CysA, UniProt P16676), 2 copies
- cysU (Sulfate transport system permease protein CysT, UniProt P16701), 1 copy

Ligands: Sulfate (CHEBI:26820); Thiosulfate (CHEBI:16094)
EC: 7.3.2.3
Rhea reactions: RHEA:10192, RHEA:29871
Evidence: biological system reconstruction evidence based on inference from background scientific knowledge used in manual assertion (ECO:0005547)
References: PMID 18634750, PMID 7608089